A KEGG ortholog group

## Pathways
  Cationic antimicrobial peptide (CAMP) resistance (map01503)
  Two-component system (map02020)

## Modules
  Cationic antimicrobial peptide (CAMP) resistance, protease PgtE (M00744)

## Functional classification
  KEGG Orthology (KO) > Brite Hierarchies > Protein families: metabolism > Peptidases and inhibitors
  KEGG Orthology (KO) > Brite Hierarchies > Protein families: signaling and cellular processes > Antimicrobial resistance genes
  Peptidases and inhibitors > Aspartic peptidases > Family A26: omptin family
  Antimicrobial resistance genes > Gene sets > CAMP resistance modules > Cationic antimicrobial peptide (CAMP) resistance, protease PgtE

This ortholog is outer membrane protease E.
KEGG ortholog K08477
Symbol: pgtE
EC: 3.4.21.-

## Cross-references
  COG: COG4571

## References
  Grodberg J and Dunn JJ. Comparison of Escherichia coli K-12 outer membrane protease OmpT and Salmonella typhimurium E protein. J Bacteriol 171:2903-5 (1989) PMID:2651422
